Ortholog: type III secretion system effector arginine glycosyltransferase
KEGG ortholog K23943
Symbol: sseK3

Pathways
- Salmonella infection (map05132)

Networks
- Salmonella (nt06181)
- TNF signaling (nt06516)
- Salmonella SseK3 to TNF-NFKB signaling pathway (N01114)

References
- Newson JPM et al. Salmonella Effectors SseK1 and SseK3 Target Death Domain Proteins in the TNF and TRAIL Signaling Pathways. Mol Cell Proteomics 18:1138-1156 (2019) doi:10.1074/mcp.RA118.001093
